USP6 (ubiquitin specific peptidase 6 (Tre-2 oncogene))
Signalling relations curated in SPIKE. Organism: Homo sapiens.

Interacts with: ATXN7L3 (Y2H) [PMID 16713569, 17145710]